Organism: Amycolatopsis sp. (strain ATCC 39116 / 75iv2)

Member: Aromatic O-demethylase, cytochrome P450 subunit, gene gcoA, UniProt P0DPQ7, EC 1.14.14.-
  guaiacol + reduced [NADH--hemoprotein reductase] + O2 = oxidized [NADH--hemoprotein reductase] + catechol + formaldehyde + H2O + H(+) [RHEA:57424] PMID:29950589
  3-methoxycatechol + reduced [NADH--hemoprotein reductase] + O2 = 1,2,3-trihydroxybenzene + oxidized [NADH--hemoprotein reductase] + formaldehyde + H2O + H(+) [RHEA:57432] PMID:29950589
  anisole + reduced [NADH--hemoprotein reductase] + O2 = oxidized [NADH--hemoprotein reductase] + phenol + formaldehyde + H2O + H(+) [RHEA:57428] PMID:29950589
  guaethol + reduced [NADH--hemoprotein reductase] + O2 = oxidized [NADH--hemoprotein reductase] + catechol + acetaldehyde + H2O + H(+) [RHEA:57436] PMID:29950589
  2-methylanisole + reduced [NADH--hemoprotein reductase] + O2 = 2-hydroxytoluene + oxidized [NADH--hemoprotein reductase] + formaldehyde + H2O + H(+) [RHEA:57440] PMID:29950589
  Cofactors: heme b
  Function: Part of a two-component P450 system that efficiently O-demethylates diverse aromatic substrates such as guaiacol and a wide variety of lignin-derived monomers. Is likely involved in lignin degradation, allowing Amycolatopsis sp. ATCC 39116 to catabolize plant biomass. GcoA binds and processes the substrate with electrons supplied by the GcoB subunit.
  Evidence for the pathway: curator inference (PMID:29950589)
Member: Aromatic O-demethylase, reductase subunit, gene gcoB, UniProt P0DPQ8, EC 1.6.2.-
  2 oxidized [cytochrome P450] + NADH = 2 reduced [cytochrome P450] + NAD(+) + H(+) [RHEA:57420] PMID:29950589
  Cofactors: FAD, [2Fe-2S] cluster
  Evidence for the pathway: curator inference (PMID:29950589)

Pathway: Aromatic compound metabolism in Amycolatopsis sp. (strain ATCC 39116 / 75iv2).
